Organism: Homo sapiens
Source: TRRUST v2
Content: regulatory links found by sentence-based text mining and checked by hand

Activated targets (4):
- BAX (BCL2 associated X, apoptosis regulator): PMID 15662138, 16325212
- CASP3 (caspase 3): PMID 15662138
- CDKN1A (cyclin dependent kinase inhibitor 1A): PMID 14522900, 16325212
- TP53 (tumor protein p53): PMID 15662138, 16325212

Repressed targets (1):
- AFP (alpha fetoprotein): PMID 14522900

Targets, direction not stated (2):
- FAT1 (FAT atypical cadherin 1): PMID 15743678
- PCNA (proliferating cell nuclear antigen): PMID 18691180

Transcription factor: ING1 (inhibitor of growth family member 1)
